Possible Homo sapiens genes, matched automatically to the figure's text: ATF6, TRAF2, AKT1, EIF2A, UNK, ATF4, ATF5

Caption: Please refer to text for specific details. Figure was adapted from reference .
Paper: The unfolded protein response and its role in intestinal homeostasis and inflammation. Arthur Kaser, et al. Exp Cell Res. ;317(19):2772-2779. PMC3392150, Figure 1
Pathway figure: Unfolded protein response and its role in intestinal homeostasis and inflammation
